MNXR197784: UDP-N-acetyl-D-glucosamine:N-acetyl-alpha-D-muramyl(oyl-L-Ala-gamma-D-Glu-L-Lys-D-Ala-D-Ala)-diphosphoundecaprenol 4-beta-N-acetylglucosaminlytransferase

Reaction: UDP + [GlcNAc-(1->4)-Mur2Ac(oyl-L-Ala-gamma-D-Glu-L-Lys-D-Ala-D-Ala)]n-diphospho-ditrans,octacis-undecaprenol + 4 H(+) = UDP-N-acetyl-alpha-D-glucosamine + MurAc(oyl-L-Ala-D-gamma-Glu-L-Lys-D-Ala-D-Ala)-diphospho-undecaprenol
Mass and charge balanced.
EC numbers: 2.4.1.227 (undecaprenyldiphospho-muramoylpentapeptide beta-N-acetylglucosaminyltransferase)

The same reaction in each source database:
- KEGG R05662 (UDP-N-acetyl-D-glucosamine:N-acetyl-alpha-D-muramyl(oyl-L-Ala-gamma-D-Glu-L-Lys-D-Ala-D-Ala)-diphosphoundecaprenol 4-beta-N-acetylglucosaminlytransferase): MurAc(oyl-L-Ala-D-gamma-Glu-L-Lys-D-Ala-D-Ala)-diphospho-undecaprenol + UDP-N-acetyl-alpha-D-glucosamine <=> Undecaprenyl-diphospho-N-acetylmuramoyl-(N-acetylglucosamine)-L-alanyl-gamma-D-glutamyl-L-lysyl-D-alanyl-D-alanine + UDP
